JWS Online model curien2

The SBML for this model was obtained from the BioModels database (BioModels ID: BIOMD0000000212) Biomodels notes: Reproduction of figure 7c of the original publication using Copasi 4.6. Steady states were calculated over a range of values for the maximal velocity of tRNA synthetase, V_max_AA_RS using the parameter scan task of Copasi (250 intervals from 0.15 to 2 uM/s). As steady state fluxes in the protein branches, the fluxes through the Lys, Thr, and Ile tRNA synthetase reactions were taken.

| Name | Definition | |
|---|---|---|
| — | 1e-06 mole | |
| — | 1.0 second^(-1.0) | |
| — | 1.0 litre^(-1.0) | |
| — | 1e-06 mole litre^(-1.0) | |
| — | 1e-06 mole litre^(-1.0) second^(-1.0) | |
| — | 1e-12 mole^(2.0) litre^(-2.0) | |
| — | 1000000.0 litre mole^(-1.0) second^(-1.0) | |
| — | 1e-06 mole second^(-1.0) | |
| — | 1.0 dimensionless |
| Id | Name | Spatial dimensions | Size | |
|---|---|---|---|---|
| c1 | chl | 3.0 | 1.0 |
| Id | Name | Initial quantity | Compartment | Fixed | |
|---|---|---|---|---|---|
| AK1 | AK1 | 0.25 | c1 (chl) | ✔ | |
| AK2 | AK2 | 0.25 | c1 (chl) | ✔ | |
| AKHSDHI | AKI-HSDHI | 0.63 | c1 (chl) | ✔ | |
| AKHSDHII | AKII-HSDHII | 0.63 | c1 (chl) | ✔ | |
| ASA | Aspartate semialdehyde | 0.0 | c1 (chl) | ✘ | |
| ASADH | ASADH | 11.6 | c1 (chl) | ✔ | |
| AdoMet | S-adenosyl-methionine | 20.0 | c1 (chl) | ✔ | |
| Asp | Aspartate | 1500.0 | c1 (chl) | ✔ | |
| AspP | Aspartyl_P | 0.0 | c1 (chl) | ✘ | |
| CGS | CGS | 0.7 | c1 (chl) | ✔ | |
| Cys | Cysteine | 15.0 | c1 (chl) | ✔ | |
| Cysta | Cystathione | 0.0 | c1 (chl) | ✔ | |
| DHDPS1 | DHDPS1 | 1.6 | c1 (chl) | ✔ | |
| DHDPS2 | DHDPS2 | 1.6 | c1 (chl) | ✔ | |
| Gly | Glycine | 0.0 | c1 (chl) | ✔ | |
| HSK | HSK | 4.0 | c1 (chl) | ✔ | |
| Hser | Homoserine | 0.0 | c1 (chl) | ✘ | |
| Ile | Isoleucine | 0.0 | c1 (chl) | ✘ | |
| IleTRNA | Ile-tRNA | 0.0 | c1 (chl) | ✔ | |
| LKR | LKR | 0.0 | c1 (chl) | ✔ | |
| Lys | Lysine | 0.0 | c1 (chl) | ✘ | |
| LysTRNA | Lys-tRNA | 0.0 | c1 (chl) | ✔ | |
| PHser | Phosphohomoserine | 0.0 | c1 (chl) | ✘ | |
| Phosphate | — | 10000.0 | c1 (chl) | ✔ | |
| Sacc | Saccharopine | 0.0 | c1 (chl) | ✔ | |
| TD | TD | 0.36 | c1 (chl) | ✔ | |
| THA | THA | 0.0 | c1 (chl) | ✔ | |
| TS1 | TS1 | 7.4 | c1 (chl) | ✘ | |
| Thr | Threonine | 0.0 | c1 (chl) | ✘ | |
| ThrTRNA | Thr-tRNA | 0.0 | c1 (chl) | ✔ | |
| Val | Valine | 100.0 | c1 (chl) | ✔ |

| Definition |
|---|
| Id | Name | Objective coefficient | Reaction Equation and Kinetic Law | Flux bounds | |
|---|---|---|---|---|---|
| Vak1 | Aspartate kinase 1 react. | Asp = AspP c1 * AK1 * ((AK1_kforward_app_exp - AK1_kreverse_app_exp * AspP) / (1 + pow(Lys / (AK1_Lys_Ki_app_exp / (1 + AdoMet / AK1_AdoMet_Ka_app_exp)), AK1_nH_exp))) | |||
| Vak2 | Aspartate kinase 2 react. | Asp = AspP c1 * AK2 * ((AK2_kforward_app_exp - AK2_kreverse_app_exp * AspP) / (1 + pow(Lys / AK2_Lys_Ki_app_exp, AK2_nH_exp))) | |||
| VakI | aspartate kinase react. (AKI-HSDHI) | Asp = AspP c1 * AKHSDHI * ((AKI_kforward_app_exp - AKI_kreverse_app_exp * AspP) / (1 + pow(Thr / AKI_Thr_Ki_app_exp, AKI_nH_exp))) | |||
| VakII | aspartate kinase react. (AKII-HSDHII) | Asp = AspP c1 * AKHSDHII * ((AKII_kforward_app_exp - AKII_kreverse_app_exp * AspP) / (1 + pow(Thr / AKII_Thr_Ki_app_exp, AKII_nH_exp))) | |||
| Vasadh | Aspartate semialdehyde dehydrogenase react. | AspP = ASA c1 * ASADH * (ASADH_kforward_app_exp * AspP - ASADH_kreverse_app_exp * ASA) | |||
| Vcgs | Cystathionine gamma synthase react. | PHser > Cysta c1 * CGS * PHser * (CGS_kcat_exp / (1 + CGS_Cys_Km_exp / Cys) / (CGS_Phser_Km_exp / (1 + CGS_Cys_Km_exp / Cys) * (1 + Phosphate / CGS_Phosphate_Ki_exp) + PHser)) | |||
| Vdhdps1 | DHDPS1 react. | ASA > Lys c1 * DHDPS1_k_app_exp * DHDPS1 * ASA * (1 / (1 + pow(Lys / DHDPS1_Lys_Ki_app_exp, DHDPS1_nH_exp))) | |||
| Vdhdps2 | DHDPS2 react. | ASA > Lys c1 * DHDPS2_k_app_exp * DHDPS2 * ASA * (1 / (1 + pow(Lys / DHDPS2_Lys_Ki_app_exp, DHDPS2_nH_exp))) | |||
| Vhsdh1 | homoserine dehydrogenase react. (AKI-HSDHI) | ASA = Hser c1 * HSDHI_kforward_app_exp * AKHSDHI * ASA * (HSDHI_Thr_relative_residual_activity_app_exp + HSDHI_Thr_relative_inhibition_app_exp / (1 + Thr / HSDHI_Thr_Ki_app_exp)) | |||
| Vhsdh2 | homoserine dehydrogenase react. (AKII-HSDHII) | ASA = Hser c1 * HSDHII_kforward_app_exp * AKHSDHII * ASA * (HSDHII_Thr_relative_residual_activity_app_exp + HSDHII_Thr_relative_inhibition_app_exp / (1 + Thr / HSDHII_Thr_Ki_app_exp)) | |||
| Vhsk | homoserine kinase react. | Hser > PHser c1 * HSK_kcat_app_exp * HSK * Hser / (HSK_Hser_app_exp + Hser) | |||
| VileTRNA | Ile aminoacyl tRNA synthetase react. | Ile > IleTRNA c1 * V_Ile_RS * Ile / (Ile_tRNAS_Ile_Km + Ile) | |||
| VlysKR | Lys ketoglutarate reductase react. | Lys > Sacc c1 * LKR_kcat_exp * LKR * Lys / (LKR_Lys_Km_exp + Lys) | |||
| VlysTRNA | Lys aminoacyl tRNA synthetase react. | Lys > LysTRNA c1 * V_Lys_RS * Lys / (Lys_tRNAS_Lys_Km + Lys) | |||
| Vtd | Threonine deaminase react. | Thr > Ile c1 * TD * Thr * (TD_k_app_exp / (1 + pow(Ile / (TD_Ile_Ki_no_Val_app_exp + TD_Val_Ka1_app_exp * Val / (TD_Val_Ka2_app_exp + Val)), TD_nH_app_exp))) | |||
| Vtha | Thr aldolase react. | Thr > Gly c1 * THA_kcat_exp * THA * Thr / (THA_Thr_Km_exp + Thr) | |||
| VthrTRNA | Thr aminoacyl tRNA synthetase react. | Thr > ThrTRNA c1 * V_Thr_RS * Thr / (Thr_tRNAS_Thr_Km + Thr) | |||
| Vts1 | Threonine synthase react. (TS1) | PHser > Thr c1 * TS1 * PHser * ((TS1_kcatmin_exp + TS1_AdoMet_kcatmax_exp * (pow(AdoMet, TS1_nH_exp) / TS1_AdoMet_Ka1_exp)) / (1 + pow(AdoMet, TS1_nH_exp) / TS1_AdoMet_Ka1_exp) / (TS1_AdoMEt_Km_no_AdoMet_exp * ((1 + AdoMet / TS1_AdoMet_Ka2_exp) / (1 + AdoMet / TS1_AdoMet_Ka3_exp) / (1 + pow(AdoMet, TS1_nH_exp) / TS1_AdoMet_Ka4_exp)) * (1 + Phosphate / TS1_Phosphate_Ki_exp) + PHser)) |
| Id | Value | |
|---|---|---|
| V_AA_RS | 0.43 umole_per_litre_per_time | |
| V_Ile_RS | <assignment rule> umole_per_litre_per_time | |
| V_Lys_RS | <assignment rule> umole_per_litre_per_time | |
| V_Thr_RS | <assignment rule> umole_per_litre_per_time |
| Id | Value | Reaction | |
|---|---|---|---|
| AK1_kforward_app_exp | 5.65 per_time | Vak1 (Aspartate kinase 1 react.) | |
| AK1_kreverse_app_exp | 1.6 litre_per_umole_per_time | Vak1 (Aspartate kinase 1 react.) | |
| AK1_Lys_Ki_app_exp | 550.0 umole_per_litre | Vak1 (Aspartate kinase 1 react.) | |
| AK1_AdoMet_Ka_app_exp | 3.5 umole_per_litre | Vak1 (Aspartate kinase 1 react.) | |
| AK1_nH_exp | 2.0 dimensionless | Vak1 (Aspartate kinase 1 react.) | |
| AK2_kforward_app_exp | 3.15 per_time | Vak2 (Aspartate kinase 2 react.) | |
| AK2_kreverse_app_exp | 0.86 litre_per_umole_per_time | Vak2 (Aspartate kinase 2 react.) | |
| AK2_Lys_Ki_app_exp | 22.0 umole_per_litre | Vak2 (Aspartate kinase 2 react.) | |
| AK2_nH_exp | 1.1 dimensionless | Vak2 (Aspartate kinase 2 react.) | |
| AKI_kforward_app_exp | 0.36 per_time | VakI (aspartate kinase react. (AKI-HSDHI)) | |
| AKI_kreverse_app_exp | 0.15 litre_per_umole_per_time | VakI (aspartate kinase react. (AKI-HSDHI)) | |
| AKI_Thr_Ki_app_exp | 124.0 umole_per_litre | VakI (aspartate kinase react. (AKI-HSDHI)) | |
| AKI_nH_exp | 2.0 dimensionless | VakI (aspartate kinase react. (AKI-HSDHI)) | |
| AKII_kforward_app_exp | 1.35 per_time | VakII (aspartate kinase react. (AKII-HSDHII)) | |
| AKII_kreverse_app_exp | 0.22 litre_per_umole_per_time | VakII (aspartate kinase react. (AKII-HSDHII)) | |
| AKII_Thr_Ki_app_exp | 109.0 umole_per_litre | VakII (aspartate kinase react. (AKII-HSDHII)) | |
| AKII_nH_exp | 2.0 dimensionless | VakII (aspartate kinase react. (AKII-HSDHII)) | |
| ASADH_kforward_app_exp | 0.9 litre_per_umole_per_time | Vasadh (Aspartate semialdehyde dehydrogenase react.) | |
| ASADH_kreverse_app_exp | 0.23 litre_per_umole_per_time | Vasadh (Aspartate semialdehyde dehydrogenase react.) | |
| DHDPS1_k_app_exp | 1.0 umole_per_litre | Vdhdps1 (DHDPS1 react.) | |
| DHDPS1_Lys_Ki_app_exp | 10.0 umole_per_litre | Vdhdps1 (DHDPS1 react.) | |
| DHDPS1_nH_exp | 2.0 dimensionless | Vdhdps1 (DHDPS1 react.) | |
| DHDPS2_k_app_exp | 1.0 umole_per_litre | Vdhdps2 (DHDPS2 react.) | |
| DHDPS2_Lys_Ki_app_exp | 33.0 umole_per_litre | Vdhdps2 (DHDPS2 react.) | |
| DHDPS2_nH_exp | 2.0 dimensionless | Vdhdps2 (DHDPS2 react.) | |
| HSDHI_kforward_app_exp | 0.84 litre_per_umole_per_time | Vhsdh1 (homoserine dehydrogenase react. (AKI-HSDHI)) | |
| HSDHI_Thr_relative_residual_activity_app_exp | 0.14 dimensionless | Vhsdh1 (homoserine dehydrogenase react. (AKI-HSDHI)) | |
| HSDHI_Thr_relative_inhibition_app_exp | 0.86 dimensionless | Vhsdh1 (homoserine dehydrogenase react. (AKI-HSDHI)) | |
| HSDHI_Thr_Ki_app_exp | 400.0 umole_per_litre | Vhsdh1 (homoserine dehydrogenase react. (AKI-HSDHI)) | |
| HSDHII_kforward_app_exp | 0.64 litre_per_umole_per_time | Vhsdh2 (homoserine dehydrogenase react. (AKII-HSDHII)) | |
| HSDHII_Thr_relative_residual_activity_app_exp | 0.25 dimensionless | Vhsdh2 (homoserine dehydrogenase react. (AKII-HSDHII)) | |
| HSDHII_Thr_relative_inhibition_app_exp | 0.75 dimensionless | Vhsdh2 (homoserine dehydrogenase react. (AKII-HSDHII)) | |
| HSDHII_Thr_Ki_app_exp | 8500.0 umole_per_litre | Vhsdh2 (homoserine dehydrogenase react. (AKII-HSDHII)) | |
| HSK_kcat_app_exp | 2.8 per_time | Vhsk (homoserine kinase react.) | |
| HSK_Hser_app_exp | 14.0 umole_per_litre | Vhsk (homoserine kinase react.) | |
| TS1_kcatmin_exp | 0.42 dimensionless | Vts1 (Threonine synthase react. (TS1)) | |
| TS1_AdoMet_kcatmax_exp | 3.5 dimensionless | Vts1 (Threonine synthase react. (TS1)) | |
| TS1_AdoMet_Ka1_exp | 73.0 umole2_per_litre2 | Vts1 (Threonine synthase react. (TS1)) | |
| TS1_nH_exp | 2.0 dimensionless | Vts1 (Threonine synthase react. (TS1)) | |
| TS1_Phosphate_Ki_exp | 1000.0 umole_per_litre | Vts1 (Threonine synthase react. (TS1)) | |
| TS1_AdoMEt_Km_no_AdoMet_exp | 250.0 dimensionless | Vts1 (Threonine synthase react. (TS1)) | |
| TS1_AdoMet_Ka2_exp | 0.5 dimensionless | Vts1 (Threonine synthase react. (TS1)) | |
| TS1_AdoMet_Ka3_exp | 1.09 dimensionless | Vts1 (Threonine synthase react. (TS1)) | |
| TS1_AdoMet_Ka4_exp | 140.0 umole2_per_litre2 | Vts1 (Threonine synthase react. (TS1)) | |
| CGS_kcat_exp | 30.0 dimensionless | Vcgs (Cystathionine gamma synthase react.) | |
| CGS_Cys_Km_exp | 460.0 dimensionless | Vcgs (Cystathionine gamma synthase react.) | |
| CGS_Phser_Km_exp | 2500.0 dimensionless | Vcgs (Cystathionine gamma synthase react.) | |
| CGS_Phosphate_Ki_exp | 2000.0 dimensionless | Vcgs (Cystathionine gamma synthase react.) | |
| TD_k_app_exp | 0.0124 dimensionless | Vtd (Threonine deaminase react.) | |
| TD_Ile_Ki_no_Val_app_exp | 30.0 dimensionless | Vtd (Threonine deaminase react.) | |
| TD_Val_Ka1_app_exp | 73.0 dimensionless | Vtd (Threonine deaminase react.) | |
| TD_Val_Ka2_app_exp | 615.0 umole_per_litre | Vtd (Threonine deaminase react.) | |
| TD_nH_app_exp | 3.0 dimensionless | Vtd (Threonine deaminase react.) | |
| Lys_tRNAS_Lys_Km | 25.0 umole_per_litre | VlysTRNA (Lys aminoacyl tRNA synthetase react.) | |
| Thr_tRNAS_Thr_Km | 100.0 umole_per_litre | VthrTRNA (Thr aminoacyl tRNA synthetase react.) | |
| Ile_tRNAS_Ile_Km | 20.0 umole_per_litre | VileTRNA (Ile aminoacyl tRNA synthetase react.) | |
| LKR_kcat_exp | 3.1 per_time | VlysKR (Lys ketoglutarate reductase react.) | |
| LKR_Lys_Km_exp | 13000.0 umole_per_litre | VlysKR (Lys ketoglutarate reductase react.) | |
| THA_kcat_exp | 1.7 per_time | Vtha (Thr aldolase react.) | |
| THA_Thr_Km_exp | 7100.0 umole_per_litre | Vtha (Thr aldolase react.) |
| Definition | |
|---|---|
| V_Ile_RS = V_AA_RS | |
| V_Thr_RS = V_AA_RS | |
| V_Lys_RS = V_AA_RS |
| Definition |
|---|
| Definition |
|---|
| Definition |
|---|
| Trigger | Assignments |
|---|